Pathway figure: Ouabain–NKA-induced changes in epithelial cultured cells MDCK
Paper: Na+/K+-ATPase: More than an Electrogenic Pump. Ruben G. Contreras, et al. Int J Mol Sci. 2024 Jun;25(11). PMC11172918, F4
Text mining of the figure suggests these Homo sapiens genes: SRC, MTOR, TRPV4

Caption: Ouabain–NKA-induced changes in epithelial cultured cells MDCK. The figure outlines the diverse signaling pathways triggered by the binding of ouabain, at nanomolar concentrations, to NKA. It illustrates the resulting effects on cellular components, including voltage-dependent potassium ion channels (VDKC) and TRPV4 channels, as well as the acceleration of ciliogenesis
